Organism: Escherichia coli (strain K12 / DH10B)

Sub-pathway: glycerone phosphate from L-rhamnose
Step 1 of 3: L-rhamnose isomerase, gene rhaA (ECDH10B_4093), UniProt B1XB70, EC 5.3.1.14
  L-rhamnopyranose = L-rhamnulose [RHEA:23160]
  Cofactors: Mn(2+)
  Location: Cytoplasm
  Function: Catalyzes the interconversion of L-rhamnose and L-rhamnulose.
  Evidence for the pathway: by sequence model
Step 2 of 3: Rhamnulokinase, gene rhaB (ECDH10B_4094), UniProt B1XB71, EC 2.7.1.5
  L-rhamnulose + ATP = L-rhamnulose 1-phosphate + ADP + H(+) [RHEA:20117]
  Cofactors: Mg(2+)
  Function: Involved in the catabolism of L-rhamnose (6-deoxy-L-mannose). Catalyzes the transfer of the gamma-phosphate group from ATP to the 1-hydroxyl group of L-rhamnulose to yield L-rhamnulose 1-phosphate.
  Evidence for the pathway: by sequence model
Step 3 of 3: Rhamnulose-1-phosphate aldolase, gene rhaD (ECDH10B_4092), UniProt B1XB69, EC 4.1.2.19
  L-rhamnulose 1-phosphate = (S)-lactaldehyde + dihydroxyacetone phosphate [RHEA:19689]
  Cofactors: Zn(2+)
  Location: Cytoplasm
  Function: Catalyzes the reversible cleavage of L-rhamnulose-1-phosphate to dihydroxyacetone phosphate (DHAP) and L-lactaldehyde.
  Evidence for the pathway: by sequence model

Pathway: L-rhamnose degradation (carbohydrate degradation) in Escherichia coli (strain K12 / DH10B).
